MNXR144765: malate dehydrogenase (acceptor)

Reaction: (S)-malate + ubiquinone-2 = ubiquinol-2 + oxaloacetate
Mass and charge balanced.

The same reaction in each source database:
- ModelSEED rxn12196 (malate dehydrogenase (acceptor)): L-Malate + Q = Oxaloacetate + QH2
